Curated model of A. baumannii AB0057 (BioModels MODEL2406250011): CoA synthesis
Organism: Acinetobacter baumannii AB0057
11 reactions and 9 genes.

- apoprotein + CoA → acyl carrier protein + H+ + adenosine 3,5-bismonophosphate(4-) in the cytoplasm. Acyl-carrier protein synthase (EC 2.7.8.7), encoded by unknown gene.
- 2-Dehydropantoate ⇌ 3-methyl-2-oxobutanoate + formaldehyde in the cytoplasm. 2 dehydropantoate formaldehyde lyase 3 methyl 2 oxobutanoate forming, encoded by g.1744.peg.1005.
- 3-methyl-2-oxobutanoate + H2O + 5,10-Methylenetetrahydrofolate → 2-Dehydropantoate + 5,6,7,8-Tetrahydrofolate in the cytoplasm. 3-methyl-2-oxobutanoate hydroxymethyltransferase (EC 2.1.2.11), encoded by 480119.5.peg.673.
- 2-Dehydropantoate + H+ + NADPH ⇌ NADP+ + (R)-Pantoate in the cytoplasm. 2 dehydropantoate 2 reductase (EC 1.1.1.169), encoded by g.1744.peg.3706.
- beta-alanine + ATP + (R)-Pantoate → AMP + H+ + (R)-Pantothenate + Diphosphate in the cytoplasm. Pantothenate synthase (EC 6.3.2.1), encoded by 480119.5.peg.674.
- ATP + (R)-Pantothenate → D-4-Phosphopantothenate + ADP + H+ in the cytoplasm. Pantothenate kinase (EC 2.7.1.33), encoded by 480119.5.peg.824.
- D-4-Phosphopantothenate + ATP + L-cysteine → N-((R)-4-Phosphopantothenoyl)-L-cysteine + AMP + H+ + Diphosphate in the cytoplasm. 4'-Phosphopantothenate:L-cysteine ligase (EC 6.3.2.-, 6.3.2.5), encoded by 480119.5.peg.3286.
- N-((R)-4-Phosphopantothenoyl)-L-cysteine + H+ → CO2 + Pantetheine 4-phosphate in the cytoplasm. Phosphopantothenoylcysteine decarboxylase (EC 4.1.1.36), encoded by 480119.5.peg.3286.
- ATP + H+ + Pantetheine 4-phosphate → Dephospho-CoA + Diphosphate in the cytoplasm. Phosphopantetheine Adenylyltransferase (Ec 2.7.7.3), encoded by 480119.5.peg.872.
- ATP + Dephospho-CoA → ADP + CoA + H+ in the cytoplasm. Dephospho-CoA kinase (EC 2.7.1.24), encoded by 480119.5.peg.404.
- D-4-Phosphopantothenate + CTP + L-cysteine → N-((R)-4-Phosphopantothenoyl)-L-cysteine + CMP + H+ + Diphosphate in the cytoplasm. (R)-4-Phosphopantothenate:L-Cysteine Ligase Ec:6.3.2.5, encoded by g.1744.peg.2579.

Genes: g.1744.peg.1005, 480119.5.peg.404, g.1744.peg.3706, 480119.5.peg.673, 480119.5.peg.674, 480119.5.peg.824, 480119.5.peg.3286, 480119.5.peg.872, g.1744.peg.2579